Type: chemical
Organism: Homo sapiens

Targets:
1. [this chemical] down-regulates MTOR by chemical inhibition. Other

Regulator: AZD-8055
Identifier: CHEBI:91329